Organism: Mycobacterium marinum M
Source: RegPrecise 3
Regulator type: RNA regulatory element
Size: 1 genes in 1 operons
Method: comparative genomics reconstruction; positions are relative to the first gene's start codon

Regulated operons:
Operon rpfA
  Element: CCTACAACGCGCCGA... at -222 (score 58.7)
  rpfA (MMAR_4665): Probable resuscitation-promoting factor RpfA

Regulon: ydaO-yuaA regulon
Biological process: Osmotic stress response; Cell wall metabolism
Regulator family: RF00379
Regulog: ydaO-yuaA - Mycobacteriaceae
